# cmr regulon

Organism: Mycobacterium tuberculosis H37Rv
Source: Abasy Atlas

Targets (4):
- Rv1676, hypothetical protein: weak evidence
- Rv1669, hypothetical protein: weak evidence
- Rv1670, hypothetical protein: weak evidence
- Rv1374c, hypothetical protein: weak evidence

Regulator gene: HTH-type transcriptional regulator Cmr
